Organism: Homo sapiens

Subunits
Actin-like protein 6A (ACTL6A, UniProt O96019). Involved in transcriptional activation and repression of select genes by chromatin remodeling (alteration of DNA-nucleosome topology). Required for maximal ATPase activity of SMARCA4/BRG1/BAF190A and for association of the SMARCA4/BRG1/BAF190A containing remodeling complex BAF with chromatin/nuclear matrix. Belongs to the neural progenitors-specific chromatin remodeling complex (npBAF complex) and is required for the proliferation of neural progenitors. During neural development a switch from a stem/progenitor to a post-mitotic chromatin remodeling mechanism occurs as neurons exit the cell cycle and become committed to their adult state. The transition from proliferating neural stem/progenitor cells to post-mitotic neurons requires a switch in subunit composition of the npBAF and nBAF complexes. As neural progenitors exit mitosis and differentiate into neurons, npBAF complexes which contain ACTL6A/BAF53A and PHF10/BAF45A, are exchanged for homologous alternative ACTL6B/BAF53B and DPF1/BAF45B or DPF3/BAF45C subunits in neuron-specific complexes (nBAF). The npBAF complex is essential for the self-renewal/proliferative capacity of the multipotent neural stem cells. The nBAF complex along with CREST plays a role regulating the activity of genes essential for dendrite growth (By similarity). Component of the NuA4 histone acetyltransferase (HAT) complex which is involved in transcriptional activation of select genes principally by acetylation of nucleosomal histones H4 and H2A. This modification may both alter nucleosome - DNA interactions and promote interaction of the modified histones with other proteins which positively regulate transcription. This complex may be required for the activation of transcriptional programs associated with oncogene and proto-oncogene mediated growth induction, tumor suppressor mediated growth arrest and replicative senescence, apoptosis, and DNA repair. NuA4 may also play a direct role in DNA repair when recruited to sites of DNA damage. Putative core component of the chromatin remodeling INO80 complex which is involved in transcriptional regulation, DNA replication and probably DNA repair.
AT-rich interactive domain-containing protein 1A (ARID1A, UniProt O14497). Involved in transcriptional activation and repression of select genes by chromatin remodeling (alteration of DNA-nucleosome topology). Binds DNA non-specifically. Belongs to the neural progenitors-specific chromatin remodeling complex (npBAF complex) and the neuron-specific chromatin remodeling complex (nBAF complex). During neural development a switch from a stem/progenitor to a post-mitotic chromatin remodeling mechanism occurs as neurons exit the cell cycle and become committed to their adult state. The transition from proliferating neural stem/progenitor cells to post-mitotic neurons requires a switch in subunit composition of the npBAF and nBAF complexes. As neural progenitors exit mitosis and differentiate into neurons, npBAF complexes which contain ACTL6A/BAF53A and PHF10/BAF45A, are exchanged for homologous alternative ACTL6B/BAF53B and DPF1/BAF45B or DPF3/BAF45C subunits in neuron-specific complexes (nBAF). The npBAF complex is essential for the self-renewal/proliferative capacity of the multipotent neural stem cells. The nBAF complex along with CREST plays a role regulating the activity of genes essential for dendrite growth (By similarity).
Protein arginine N-methyltransferase 5 (PRMT5, UniProt O14744), EC 2.1.1.-; 2.1.1.125. Arginine methyltransferase that can both catalyze the formation of omega-N monomethylarginine (MMA) and symmetrical dimethylarginine (sDMA), with a preference for the formation of MMA. Specifically mediates the symmetrical dimethylation of arginine residues in the small nuclear ribonucleoproteins Sm D1 (SNRPD1) and Sm D3 (SNRPD3); such methylation being required for the assembly and biogenesis of snRNP core particles. Methylates SUPT5H. Mono- and dimethylates arginine residues of myelin basic protein (MBP) in vitro. Plays a role in the assembly of snRNP core particles. May play a role in cytokine-activated transduction pathways. Negatively regulates cyclin E1 promoter activity and cellular proliferation. May regulate the SUPT5H transcriptional elongation properties. May be part of a pathway that is connected to a chloride current, possibly through cytoskeletal rearrangement. Methylates histone H2A and H4 'Arg-3' during germ cell development. Methylates histone H3 'Arg-8', which may repress transcription. Methylates the Piwi proteins (PIWIL1, PIWIL2 and PIWIL4), methylation of Piwi proteins being required for the interaction with Tudor domain-containing proteins and subsequent localization to the meiotic nuage. Methylates RPS10. Attenuates EGF signaling through the MAPK1/MAPK3 pathway acting at 2 levels. First, monomethylates EGFR; this enhances EGFR 'Tyr-1197' phosphorylation and PTPN6 recruitment, eventually leading to reduced SOS1 phosphorylation. Second, methylates RAF1 and probably BRAF, hence destabilizing these 2 signaling proteins and reducing their catalytic activity. Required for induction of E-selectin and VCAM-1, on the endothelial cells surface at sites of inflammation. Methylates HOXA9. Methylates and regulates SRGAP2 which is involved in cell migration and differentiation.
Transcription activator BRG1 (SMARCA4, UniProt P51532), EC 3.6.4.-. Transcriptional coactivator cooperating with nuclear hormone receptors to potentiate transcriptional activation. Component of the CREST-BRG1 complex, a multiprotein complex that regulates promoter activation by orchestrating a calcium-dependent release of a repressor complex and a recruitment of an activator complex. In resting neurons, transcription of the c-FOS promoter is inhibited by BRG1-dependent recruitment of a phospho-RB1-HDAC repressor complex. Upon calcium influx, RB1 is dephosphorylated by calcineurin, which leads to release of the repressor complex. At the same time, there is increased recruitment of CREBBP to the promoter by a CREST-dependent mechanism, which leads to transcriptional activation. The CREST-BRG1 complex also binds to the NR2B promoter, and activity-dependent induction of NR2B expression involves a release of HDAC1 and recruitment of CREBBP. Belongs to the neural progenitors-specific chromatin remodeling complex (npBAF complex) and the neuron-specific chromatin remodeling complex (nBAF complex). During neural development a switch from a stem/progenitor to a post-mitotic chromatin remodeling mechanism occurs as neurons exit the cell cycle and become committed to their adult state. The transition from proliferating neural stem/progenitor cells to post-mitotic neurons requires a switch in subunit composition of the npBAF and nBAF complexes. As neural progenitors exit mitosis and differentiate into neurons, npBAF complexes which contain ACTL6A/BAF53A and PHF10/BAF45A, are exchanged for homologous alternative ACTL6B/BAF53B and DPF1/BAF45B or DPF3/BAF45C subunits in neuron-specific complexes (nBAF). The npBAF complex is essential for the self-renewal/proliferative capacity of the multipotent neural stem cells. The nBAF complex along with CREST plays a role regulating the activity of genes essential for dendrite growth. SMARCA4/BAF190A may promote neural stem cell self-renewal/proliferation by enhancing Notch-dependent proliferative signals, while concurrently making the neural stem cell insensitive to SHH-dependent differentiating cues (By similarity). Acts as a corepressor of ZEB1 to regulate E-cadherin transcription and is required for induction of epithelial-mesenchymal transition (EMT) by ZEB1.
SWI/SNF-related matrix-associated actin-dependent regulator of chromatin subfamily B member 1 (SMARCB1, UniProt Q12824). Core component of the BAF (hSWI/SNF) complex. This ATP-dependent chromatin-remodeling complex plays important roles in cell proliferation and differentiation, in cellular antiviral activities and inhibition of tumor formation. The BAF complex is able to create a stable, altered form of chromatin that constrains fewer negative supercoils than normal. This change in supercoiling would be due to the conversion of up to one-half of the nucleosomes on polynucleosomal arrays into asymmetric structures, termed altosomes, each composed of 2 histones octamers. Stimulates in vitro the remodeling activity of SMARCA4/BRG1/BAF190A. Involved in activation of CSF1 promoter. Belongs to the neural progenitors-specific chromatin remodeling complex (npBAF complex) and the neuron-specific chromatin remodeling complex (nBAF complex). During neural development a switch from a stem/progenitor to a post-mitotic chromatin remodeling mechanism occurs as neurons exit the cell cycle and become committed to their adult state. The transition from proliferating neural stem/progenitor cells to post-mitotic neurons requires a switch in subunit composition of the npBAF and nBAF complexes. As neural progenitors exit mitosis and differentiate into neurons, npBAF complexes which contain ACTL6A/BAF53A and PHF10/BAF45A, are exchanged for homologous alternative ACTL6B/BAF53B and DPF1/BAF45B or DPF3/BAF45C subunits in neuron-specific complexes (nBAF). The npBAF complex is essential for the self-renewal/proliferative capacity of the multipotent neural stem cells. The nBAF complex along with CREST plays a role regulating the activity of genes essential for dendrite growth (By similarity). Plays a key role in cell-cycle control and causes cell cycle arrest in G0/G1.
SWI/SNF complex subunit SMARCC1 (SMARCC1, UniProt Q92922). Involved in transcriptional activation and repression of select genes by chromatin remodeling (alteration of DNA-nucleosome topology). May stimulate the ATPase activity of the catalytic subunit of the complex. Belongs to the neural progenitors-specific chromatin remodeling complex (npBAF complex) and the neuron-specific chromatin remodeling complex (nBAF complex). During neural development a switch from a stem/progenitor to a post-mitotic chromatin remodeling mechanism occurs as neurons exit the cell cycle and become committed to their adult state. The transition from proliferating neural stem/progenitor cells to post-mitotic neurons requires a switch in subunit composition of the npBAF and nBAF complexes. As neural progenitors exit mitosis and differentiate into neurons, npBAF complexes which contain ACTL6A/BAF53A and PHF10/BAF45A, are exchanged for homologous alternative ACTL6B/BAF53B and DPF1/BAF45B or DPF3/BAF45C subunits in neuron-specific complexes (nBAF). The npBAF complex is essential for the self-renewal/proliferative capacity of the multipotent neural stem cells. The nBAF complex along with CREST plays a role regulating the activity of genes essential for dendrite growth (By similarity).
SWI/SNF complex subunit SMARCC2 (SMARCC2, UniProt Q8TAQ2). Involved in transcriptional activation and repression of select genes by chromatin remodeling (alteration of DNA-nucleosome topology). Can stimulate the ATPase activity of the catalytic subunit of these complexes. May be required for CoREST dependent repression of neuronal specific gene promoters in non-neuronal cells. Belongs to the neural progenitors-specific chromatin remodeling complex (npBAF complex) and the neuron-specific chromatin remodeling complex (nBAF complex). During neural development a switch from a stem/progenitor to a post-mitotic chromatin remodeling mechanism occurs as neurons exit the cell cycle and become committed to their adult state. The transition from proliferating neural stem/progenitor cells to post-mitotic neurons requires a switch in subunit composition of the npBAF and nBAF complexes. As neural progenitors exit mitosis and differentiate into neurons, npBAF complexes which contain ACTL6A/BAF53A and PHF10/BAF45A, are exchanged for homologous alternative ACTL6B/BAF53B and DPF1/BAF45B or DPF3/BAF45C subunits in neuron-specific complexes (nBAF). The npBAF complex is essential for the self-renewal/proliferative capacity of the multipotent neural stem cells. The nBAF complex along with CREST plays a role regulating the activity of genes essential for dendrite growth (By similarity).
SWI/SNF-related matrix-associated actin-dependent regulator of chromatin subfamily E member 1 (SMARCE1, UniProt Q969G3). Involved in transcriptional activation and repression of select genes by chromatin remodeling (alteration of DNA-nucleosome topology). Belongs to the neural progenitors-specific chromatin remodeling complex (npBAF complex) and the neuron-specific chromatin remodeling complex (nBAF complex). During neural development a switch from a stem/progenitor to a post-mitotic chromatin remodeling mechanism occurs as neurons exit the cell cycle and become committed to their adult state. The transition from proliferating neural stem/progenitor cells to post-mitotic neurons requires a switch in subunit composition of the npBAF and nBAF complexes. As neural progenitors exit mitosis and differentiate into neurons, npBAF complexes which contain ACTL6A/BAF53A and PHF10/BAF45A, are exchanged for homologous alternative ACTL6B/BAF53B and DPF1/BAF45B or DPF3/BAF45C subunits in neuron-specific complexes (nBAF). The npBAF complex is essential for the self-renewal/proliferative capacity of the multipotent neural stem cells. The nBAF complex along with CREST plays a role regulating the activity of genes essential for dendrite growth (By similarity). Required for the coactivation of estrogen responsive promoters by Swi/Snf complexes and the SRC/p160 family of histone acetyltransferases (HATs). Also specifically interacts with the CoREST corepressor resulting in repression of neuronal specific gene promoters in non-neuronal cells.
SWI/SNF-related matrix-associated actin-dependent regulator of chromatin subfamily D member 2 (SMARCD2, UniProt Q92925). Involved in transcriptional activation and repression of select genes by chromatin remodeling (alteration of DNA-nucleosome topology).

Enzyme or complex: Brg1-associated complex I